Abcg2 mouse PMID:22707564
Organism: Mus musculus
Type: Gene Ontology causal activity model

Activities:
1. ABC-type sulfate transporter activity, enabled by Abcg2 [mutant phenotype: PMID 22707564]
   occurs in: bile [PMID 22707564]
   phytoestrogen sulfate
2. ABC-type sulfate transporter activity, enabled by Abcg2 [mutant phenotype: PMID 22707564]
   occurs in: plasma [PMID 22707564]
   phytoestrogen sulfate
3. ABC-type sulfate transporter activity, enabled by Abcg2 [mutant phenotype: PMID 22707564]
   occurs in: urine [PMID 22707564]
   phytoestrogen sulfate
Other statements:
- ABC-type sulfate transporter activity
- Abcg2
- bile
- plasma
- urine

Gene products: Abcg2